Sox9: innate immunity interactions
Curated in InnateDB. Organism: Mus musculus.

Gtf2b interacts with Sox9 (physical association; Sox9 dna). chromatin immunoprecipitation assay, fibroblast, embryonic fibroblast cell line, PMID 15908194
Sox9 interacts with Catsper1 (physical association; Catsper1 dna). chromatin immunoprecipitation assay, testis, PMID 25101494